Relations of Homo sapiens ZDHHC8 in Comparative Toxicogenomics Database, through Pathway Commons

ZDHHC8 is affected by FR900359 [PMID 37730182]; N(alpha)-methyl-L-tryptophan [PMID 31054353]; acrylamide [PMID 32763439]; aflatoxin B1 [PMID 30157460]; all-trans-retinoic acid [PMID 33167477]; benzo[a]pyrene [PMID 27901495]; butanal [PMID 26079696]; caffeine [PMID 35688186]; cisplatin [PMID 27392435]; cobalt dichloride [PMID 19320972]; dicrotophos [PMID 28302478]; doxorubicin [PMID 29803840]; pentanal [PMID 26079696]; propanal [PMID 26079696]; silicon dioxide [PMID 34973136]; sunitinib [PMID 31533062]; valproic acid [PMID 29154799].